Pou6f1 (MGI:MGI:102935)
GO-CAM causal activity model. Organism: Mus musculus.

Annotated activities:
- Pou6f1 has DNA binding [direct assay: PMID 15024082]
- Pou6f1 has sequence-specific DNA binding [direct assay: PMID 8463278]
Other statements:
- Pou6f1 (located in nucleus) [direct assay: PMID 15024082]